(3R,6R)-1,3,4,6-tetrachlorocyclohexa-1,4-diene + H2O = 2,4,5-trichlorocyclohexa-2,5-dien-1-ol + chloride + H(+)
Rhea reaction RHEA:56620

Left side:
- (3R,6R)-1,3,4,6-tetrachlorocyclohexa-1,4-diene: CHEBI:18904; formula C6H4Cl4, charge 0; SMILES ClC1=C[C@@H](Cl)C(Cl)=C[C@H]1Cl
- H2O [water]: CHEBI:15377; formula H2O, charge 0; SMILES O
Right side:
- 2,4,5-trichlorocyclohexa-2,5-dien-1-ol: CHEBI:28989; formula C6H5Cl3O, charge 0; SMILES OC1C=C(Cl)C(Cl)C=C1Cl
- chloride: CHEBI:17996; formula Cl, charge -1; SMILES [Cl-]
- H(+) [hydron]: CHEBI:15378; formula H, charge 1; SMILES [H+]
Reaction SMILES (left to right): ClC1=C[C@@H](Cl)C(Cl)=C[C@H]1Cl.[H]O[H]>>OC1C=C(Cl)C(Cl)C=C1Cl.[Cl-].[H+]
Status: approved, chemically balanced.
Cross-references: MetaCyc LINB1-RXN; KEGG R05369

Literature: PMID:7691794
